Pathway figure: Pharmacological modulation of mitochondrial calcium homeostasis
Paper: Pharmacological modulation of mitochondrial calcium homeostasis. Daniela M. Arduino, et al. J Physiol. 2018 Jul 15;596(14):2717-2733. PMC6046065, F1
Candidate Homo sapiens genes, from OCR of the figure and alias matching: MICU1, MICU2, MCUB, MCU, DLD, SAMD9L

Caption: The yeast S. cerevisiae constitutes a versatile system that can be reconstituted with different components of the MCUC machinery (e.g. MCU and EMRE and additionally MCUb, MICU1 and/or MICU2, as represented with dashed lines). When D‐Lactate (D‐Lac) is supplied to mitochondria as the energy source, it provides a bioenergetic shunt pathway that minimizes the detection of false‐positive hits. This drug screen platform allows the quantification of mitochondrial Ca2+ uptake kinetics based on mitochondria‐targeted‐aequorin luminescence emitted at 469 nm. MCUC modulators are accurately identified based on their effects on mitochondrial Ca2+ uptake kinetics. MAS, mannitol‐sucrose buffer; DLD, D‐lactate:cytochrome c oxidoreductase; TCA, tricarboxylic acid cycle; Q, coenzyme Q; Cytc, cytochrome c; II, succinate dehydrogenase; III, coenzyme Q:cytochrome c‐oxidoreductase; IV, cytochrome c oxidase.
